Simplified schematic representation of the extrinsic and the intrinsic (mitochondrial) pathways of apoptosis and necroptosis
Small molecules, big effects: the role of microRNAs in regulation of cardiomyocyte death. J Skommer, et al. Cell Death Dis. 2014 Jul;5(7):e1325. PMC4123081, F1

A simplified schematic representation of the extrinsic and the intrinsic (mitochondrial) pathways of apoptosis and necroptosis. The mitochondrial (intrinsic) pathway of cell death is regulated both upstream (Bcl-2 proteins) and downstream (e.g., IAP proteins) of mitochondria. In response to stress, mitochondria undergo permeabilisation of the outer mitochondrial membrane (MOMP), which leads to a release of a number of pro-apoptotic factors such as cytochrome c, AIF or EndoG. The extrinsic pathway of apoptosis is activated via a complex signal transduction from the plasma membrane, whereby the death receptors (e.g., Fas, TNFR) bind their cognate ligands (e.g., FasL, TNF), oligomerize, activate their intracellular death domains and recruit a number of receptor-associated proteins such as RIP1 or TRADD. The multiprotein complex then recruits the initiatior pro-caspase-8 leading to its activation. Active caspase-8 propagates the apoptotic signal either by direct activation of executioner caspases, or by cleaving a BH3 protein Bid which then leads to MOMP. In addition, components of the protein machinery that regulates the extrinsic pathway of apoptosis are also involved in regulation of necrosis. The figure also demonstrates apoptosis regulatory microRNA and their target genes in apoptotic pathways

Text mining of the figure suggests these Homo sapiens genes: TRAF2, TRADD, FADD, BID, BAX, ENDOG
